Putrescine biosynthesis via agmatine pathway in Escherichia coli O81 (strain ED1a)

Class: Amine and polyamine biosynthesis

Sub-pathway: putrescine from agmatine
Step 1 of 1: Agmatinase, gene speB (ECED1_3399), UniProt B7MZN5, EC 3.5.3.11
  agmatine + H2O = urea + putrescine [RHEA:13929]
  Cofactors: Mn(2+)
  Evidence for the pathway: by sequence model
